Ypel4 (MGI:MGI:3605071)
Organism: Mus musculus
Type: Gene Ontology causal activity model

Annotated activities:
- Ypel4 acts causally upstream of or within negative regulation of erythrocyte differentiation (occurs in cellular_component; occurs in reticulocyte) [PMID 34354145]
- Ypel4 acts causally upstream of or within negative regulation of erythrocyte clearance (occurs in cellular_component; occurs in enucleate erythrocyte) [PMID 34354145]
- Ypel4 acts causally upstream of or within regulation of cell shape (occurs in cellular_component) [PMID 34354145]
- Ypel4 acts causally upstream of or within protein localization to plasma membrane (occurs in cellular_component; occurs in erythrocyte; input Slc4a1) [PMID 34354145]
- Ypel4 has protein binding; input Eif1ax [PMID 34354145]
- Ypel4 has protein binding; input Rpl35 [PMID 34354145]
- Ypel4 has protein binding; input Atp5f1a [PMID 34354145]
- Ypel4 has protein binding; input Tmod3 [PMID 34354145]
- Ypel4 has protein binding; input Hbb-b2 [PMID 34354145]
- Ypel4 has protein binding; input Tuba1b [PMID 34354145]
- Ypel4 has protein binding; input Rps23 [PMID 34354145]
- Ypel4 has protein binding; input Suclg1 [PMID 34354145]
- Ypel4 has protein binding; input Ppox [PMID 34354145]
- Ypel4 has protein binding; input Uqcrc2 [PMID 34354145]
- Ypel4 has protein binding; input Rpsa [PMID 34354145]
- Ypel4 has protein binding; input Abcf2 [PMID 34354145]
Other statements:
- Ypel4 has no recorded location [GO_REF:0000015]